1,2-diphenylhydrazine
organism not stated, Comparative Toxicogenomics Database, MeSH C032041

Interactions in context:
- [Copper co-treated with 1,2-diphenylhydrazine] results in increased mutagenesis of HRAS gene (PMID 10798712)
- piperidine promotes the reaction [[Copper co-treated with 1,2-diphenylhydrazine] results in increased mutagenesis of HRAS gene] (PMID 10798712)
- [Copper co-treated with 1,2-diphenylhydrazine] results in increased mutagenesis of TP53 gene (PMID 10798712)
- piperidine promotes the reaction [[Copper co-treated with 1,2-diphenylhydrazine] results in increased mutagenesis of TP53 gene] (PMID 10798712)
